Text mining of the figure suggests these Homo sapiens genes: HMGB1, HMGB2

Caption: Outline of the two isoprenoid biosynthetic pathways in an Arabidopsis cell: the MVA and MEP pathways. Blue arrows indicate metabolic flow between the cytosol and plastid. Two genes, HMG1 and HMG2, encoding HMGR are shown in red letters. MVA, mevalonate; IPP, isopentenyl diphosphate; DMAPP, dimethylallyl diphosphate; GAP, glyceraldehyde 3-phosphate.
Paper: Complete blockage of the mevalonate pathway results in male gametophyte lethality. Masashi Suzuki, et al. J Exp Bot. 2009 May;60(7):2055-2064. PMC2682496, Fig. 1
Pathway figure: Outline of the two isoprenoid biosynthetic pathways in an Arabidopsis cell: the MVA and MEP pathways
